Organism: Ricinus communis (Castor bean)

Member: Omega-3 fatty acid desaturase, chloroplastic, gene FAD7A-1, UniProt P48619, EC 1.14.19.-
  Location: Plastid, chloroplast membrane; Peripheral membrane protein
  Function: Chloroplast omega-3 fatty acid desaturase introduces the third double bond in the biosynthesis of 16:3 and 18:3 fatty acids, important constituents of plant membranes. It is thought to use ferredoxin as an electron donor and to act on fatty acids esterified to galactolipids, sulfolipids and phosphatidylglycerol.

Pathway: polyunsaturated fatty acid biosynthesis (lipid metabolism) in Ricinus communis (Castor bean).
